Reaction: 5 5-hydroxyindoleacetylglycine = 6 (5-hydroxyindol-3-yl)acetate
Not balanced or not checked.
Compounds:
- 5-hydroxyindoleacetylglycine (MNXM38156; chebi:27631), C12H12N2O4, charge 0, SMILES O=C(O)CNC(=O)CC1=CNC2=C1C=C(O)C=C2
- (5-hydroxyindol-3-yl)acetate (MNXM732179; chebi:62622), C10H8NO3, charge -1, SMILES O=C([O-])CC1=CNC2=C1C=C(O)C=C2

The same reaction in each source database:
- ModelSEED: 7 H+ + 6 5-Hydroxyindoleacetate = 5 5-Hydroxyindoleacetylglycine

Names: R_R04906_c

Source identifiers: ModelSEED rxn31457
MetaNetX MNXR179810
